Il27ra (MGI:MGI:1355318)
Organism: Mus musculus
Type: Gene Ontology causal activity model

Annotated activities:
- Il27ra has interleukin-27 receptor activity [direct assay: PMID 12121660]
- Il27ra acts causally upstream of or within positive regulation of type II interferon production [mutant phenotype: PMID 11057672]
- Il27ra acts causally upstream of or within negative regulation of type 2 immune response [mutant phenotype: PMID 11057672]
- Il27ra acts causally upstream of or within defense response to Gram-positive bacterium [mutant phenotype: PMID 11057672]
- Il27ra acts causally upstream of or within regulation of isotype switching to IgG isotypes [mutant phenotype: PMID 11057672]
- Il27ra acts causally upstream of or within positive regulation of T-helper 1 type immune response [mutant phenotype: PMID 11057672]
- Il27ra has protein binding; input Ebi3 [physical interaction: PMID 12121660]
- Il27ra has protein binding; input Il27 [physical interaction: PMID 12121660]